Haemanthamine
KEGG compound C08527
Also called: Hemanthamine; (3beta,5alpha,11R,13beta,19alpha)-1,2-Didehydro-3-methoxycrinan-11-ol; (+)-Haemanthamine

## Properties
- Formula: C17H19NO4
- Exact mass: 301.1314
- Mol weight: 301.34

## Reactions
- Vittatine <=> Haemanthamine (R11761)

## Pathways
- Isoquinoline alkaloid biosynthesis (map00950)

## Classification
- Phytochemical compounds > Alkaloids > Alkaloids derived from tyrosine > Isoquinoline alkaloids

## Cross-references
- CAS: 466-75-1
- PubChem: 10720
- ChEBI: 5600
- KNApSAcK: C00001571
- PDB-CCD: HN8[PDBj]
- NIKKAJI: J82.226D
